A compound

Properties:
- Formula: C9H12N2O5
- Exact mass: 228.0746
- Mol weight: 228.20

Reactions:
- this compound + 2-Oxoglutarate + Oxygen <=> Uridine + Succinate + CO2 (R01879, EC 1.14.11.3)
- ATP + this compound <=> ADP + dUMP (R02099, EC 2.7.1.145, 2.7.1.21)
- dUMP + H2O <=> this compound + Orthophosphate (R02102, EC 3.1.3.5, 3.1.3.89)
- this compound + Orthophosphate <=> Uracil + 2-Deoxy-D-ribose 1-phosphate (R02484, EC 2.4.2.2, 2.4.2.3)
- Deoxycytidine + H2O <=> this compound + Ammonia (R02485, EC 3.5.4.5)
- this compound + 2-Oxoglutarate + Oxygen <=> Deoxyribonolactone + Uracil + Succinate + CO2 (R02486, EC 1.14.11.10)

Pathways:
- Pyrimidine metabolism (map00240)
- Metabolic pathways (map01100)
- Nucleotide metabolism (map01232)
- ABC transporters (map02010)

Classification:
- Compounds with biological roles > Nucleic acids > Nucleosides > Deoxyribonucleosides

This compound is Deoxyuridine.
KEGG compound C00526
Also called: 2-Deoxyuridine; 2'-Deoxyuridine

Cross-references:
- CAS: 951-78-0
- PubChem: 3809
- ChEBI: 16450
- KNApSAcK: C00019697
- PDB-CCD: DUR[PDBj]
- J-GLOBAL: J7.186B
